Relations of Homo sapiens AFAP1-AS1 in Comparative Toxicogenomics Database, through Pathway Commons

AFAP1-AS1 is affected by BKM120 [PMID 36139627]; S-(1,2-dichlorovinyl)-L-cysteine [PMID 35811015]; benzo[e]pyrene [PMID 30157460]; lipopolysaccharide [PMID 35811015]; methapyrilene [PMID 30157460]; sotorasib [PMID 36139627]; trametinib [PMID 36139627]; valproic acid [PMID 29154799].